SynGO synapse annotation of Rps15a
Organism: Mus musculus
Type: Gene Ontology causal activity model
Rationale: 18/5/2018 Pim rule: NAS_CPLX_1 rationale: Ribosomes are present in the axonal compartment (Fig.1, RL22 used as marker protein using the RiboTag mouse line; electron and fluorescence microscopy) and protein translation is shown to occur in this compartment (PMID:27321671). RS15A is a generally accepted constituent of the ribosome. No functions of RS15A are known independent from the ribosomal complex. Inference to term "ribosome (GO:0005840)" part_of "presynapse (GO:0098793)" is trivial. C_ref CC: SynGO ID #1681 ("presynaptic ribosome") P_inf CC: SynGO ID #3208 P_inf CC additional: - Bayes et al.(2012), PMID:23071613, TableS1, prep:psd - Distler et al.(2014), PMID:25211037, Table S1, prep:synapse Complex membership: RS15A protein is a fixed member of the 40S ribosomal subunit complex. - Shown in crystal structure (PMID:28138070, see Fig.1, name: us8) - GO annotations to "structural constituent of ribosome (GO:0003735)" (ISO and IEA). Experimental description: "In-depth protein profiling of the postsynaptic density from mouse hippocampus using data-independent acquisition proteomics."
Gene products: Rps15a

Annotated activities:
1. activity of Rps15a [PMID 25211037]
   occurs in: ribosome (part of presynapse) [PMID 25211037]